# UDP-D-glucuronate:5,6,7-trihydroxyflavone 7-O-glucuronosyltransferase
KEGG reaction R09529

Equation
UDP-glucuronate + Baicalein <=> UDP + Baicalin

Compounds
UDP (C00015, C9H14N2O12P2)
UDP-glucuronate (C00167, C15H22N2O18P2)
Baicalein (C10023, C15H10O5)
Baicalin (C10025, C21H18O11)

Substrate-product pairs
UDP / UDP-glucuronate (RC00005)
Baicalein / Baicalin (RC00171)

Enzymes
baicalein 7-O-glucuronosyltransferase (EC 2.4.1.253)

Cross-references
RHEA: 28317
